FBXL20 (F-box and leucine-rich repeat protein 20)
Signalling relations curated in SPIKE. Organism: Homo sapiens.

Upstream: CREB1 activates (+) FBXL20 by transcription regulation. CREB1 TF target genes [Sherman 2010, PMID 20864035]
Interacts with: RPS27A (IP) [PMID 17803915]; GAS7 (IP) [PMID 16713569]; RAD23B (IP) [PMID 16713569]